RIT2: innate immunity interactions
Curated in InnateDB. Organism: Homo sapiens.

RIT2 physically interacts with MLLT4 (physical interaction). two hybrid, PMID 10545207
RIT2 physically interacts with RALGDS (physical interaction). two hybrid, PMID 10545207
RLF physically interacts with RIT2 (physical interaction). two hybrid, PMID 10545207; gst pull down, PMID 10545207; pull down, PMID 10545207